Regulon: IolR regulon
Organism: Arthrobacter aurescens TC1
Source: RegPrecise 3
Regulator type: Transcription factor
Regulation mode: repressor
Size: 10 genes in 2 operons
Method: comparative genomics reconstruction; positions are relative to the first gene's start codon
Biological process: Inositol utilization
Regulator family: LacI
Regulator locus tag: AAur_1987
Regulog: IolR - Micrococcineae

Regulated operons:
- iolR-inoC-inoB-inoC-iolG1-iolG2-iolG3. Site: ATTTTGTAGCGCTACAATTT at -91 (score 6.4). Genes: iolR (AAur_1987): Transcriptional regulator for inositol utilization, LacI family; inoC (AAur_1988): Predicted inositol ABC transport system, sugar-binding protein; inoB (AAur_1989): Predicted inositol ABC transport system, permease protein; inoC (AAur_1990): Predicted inositol ABC transport system, ATP-binding protein; iolG1 (AAur_1992): putative myo-inositol 2-dehydrogenase; iolG2 (AAur_1993): putative myo-inositol 2-dehydrogenase; iolG3 (AAur_1994): putative myo-inositol 2-dehydrogenase.
- iolG4-iolE-iolG5. Site: AAATTGTAGCGCTACAAAAT at 44 (score 6.4). Genes: iolG4 (AAur_1986): putative myo-inositol 2-dehydrogenase; iolE (AAur_1985): Inosose dehydratase (EC 4.2.1.44); iolG5 (AAur_1984): putative myo-inositol 2-dehydrogenase.
